Pathway figure: Combination of atorvastatin with sulindac or naproxen profoundly inhibits colonic adenocarcinomas by suppressing the p65/Beta-catenin/cyclin D1 signaling pathway in rats
Paper: Combination of atorvastatin with sulindac or naproxen profoundly inhibits colonic adenocarcinomas by suppressing the p65/β-catenin/cyclin D1 signaling pathway in rats. Nanjoo Suh, et al. Cancer Prev Res (Phila). ;4(11):1895-1902. PMC3208056, F4
Candidate Homo sapiens genes, from OCR of the figure and alias matching: CTNNB1, APC, MT-CO2, BCL2
Candidate Mus musculus genes, from OCR of the figure and alias matching: Ctnnb1, Apc, mt-Co2, Bcl2, Myc

Caption: APC gene or activating mutations in β-catenin, result in the accumulation of β-catenin and subsequent complex formation with TCF/LEF transcription factors. Excessive β-catenin can interact with TCF to activate transcription of proliferating genes, such as c-Myc and cyclin D1, in the colon. Inflammatory cytokines activate NF-κB by releasing p65, which is then translocalized to the nucleus, leading to increased transcription of target genes, such as iNOS, COX-2, TNF-α interleukins, and cyclin D1. Atorvastatin, in combination with sulindac or naproxen, targets the NF-κB and βcatenin/Wnt pathways and inhibits downstream signaling, iNOS, COX-2, cyclin D1 and others.
